D-Rhamnose
KEGG compound C01684
Also called: 6-Deoxy-D-mannose; D-Mannomethylose

Properties
Formula: C6H12O5
Exact mass: 164.0685
Mol weight: 164.16

Pathways
ABC transporters (map02010)

Classification
Compounds with biological roles > Carbohydrates > Monosaccharides > Deoxy sugars
Nucleotide sugars [br08020.html] > Monosaccharides vs nucleotides

Cross-references
CAS: 634-74-2
PubChem: 4826
PDB-CCD: XXR[PDBj]
NIKKAJI: J253.373A
